lrrc39 (ZFIN:ZDB-GENE-050417-279)
Organism: Danio rerio
Type: Gene Ontology causal activity model

Annotated activities:
- lrrc39 acts causally upstream of or within cardiac muscle tissue morphogenesis [mutant phenotype: PMID 19267916]
- lrrc39 acts causally upstream of or within sarcomere organization [mutant phenotype: PMID 20847312]
- lrrc39 acts causally upstream of or within heart contraction [mutant phenotype: PMID 20847312]